Mitochondrial Nucleic Acid Sensing Pathways in Health and Patho-Physiology
Role of Mitochondrial Nucleic Acid Sensing Pathways in Health and Patho-Physiology. Arpita Chowdhury, et al. Front Cell Dev Biol. 2022;10:796066. PMC8873532, F1

Pathways of nucleo-mitochondrial communication. Nucleus-to-mitochondrion signals make up anterograde signaling. Signals from the mitochondria constitute the retrograde signaling. The integrated stress response is a general cellular stress pathway which can be triggered in ER, mitochondria or cytosol. Lastly, mito-nuclear crosstalk is the ability to orchestrate bidirectional feedback responses, they usually originate in mitochondria and result in nuclear responses.

Automatic matches of the figure's words to Homo sapiens gene names (unchecked): ATF4, EIF2A, YME1L1, SSBP1
